2,3-cis-flavanols biosynthesis

6 reactions in ModelSEED biochemistry, ordered through shared intermediates.

1. flavan-3-ol:NADP+ oxidoreductase (rxn11670): 2 NADP + epi-Afzelechin <=> 2 NADPH + 2 H+ + Pelargonidin. EC 1.3.1.77
2. RXN-9724.c (rxn21055): 4 H+ + Pelargonidin <=> epi-Afzelechin. EC 1.3.1.77
3. flavan-3-ol:NADP+ oxidoreductase (rxn11671): 2 NADP + (-)-Epicatechin <=> 2 NADPH + 3 H+ + IdB 1027. EC 1.3.1.77
4. RXN-9725.c (rxn25790): NADPH + IdB 1027 <=> H2O + NADP + (-)-Epicatechin. EC 1.17.1.3
5. flavan-3-ol:NADP+ oxidoreductase (rxn11672): 2 NADP + (-)-Epigallocatechin <=> 2 NADPH + 3 H+ + Ephdine. EC 1.3.1.77
6. RXN-9723.c (rxn21054): 5 H+ + Ephdine <=> (-)-Epigallocatechin. EC 1.3.1.77

Classes: Flavonol Biosynthesis; Metabolic Clusters; Flavonoid Biosynthesis; Phenylpropanoid Derivative Biosynthesis; Secondary Metabolite Biosynthesis